MNXR184701: diacylglycerol--sterol O-acyltransferase

Reaction: DIACYLGLYCEROL + a sterol = a 1-acyl-sn-glycerol + a sterol ester
Not balanced or not checked.
Compounds:
- DIACYLGLYCEROL (MNXM1108365; seedM:cpd26855), C5H6O5*2, charge 0, SMILES [*]C(=O)OCC(CO)OC([*])=O
- a sterol (MNXM740643; chebi:15889), C19H31O*, charge 0, SMILES [*]C1CCC2C3CCC4CC(O)CCC4(C)C3CCC12C
- a 1-acyl-sn-glycerol (MNXM733606; chebi:64683), C4H7O4*, charge 0, SMILES [*]C(=O)OC[C@@H](O)CO
- a sterol ester (MNXM738601; chebi:35915), C20H30O2*2, charge 0, SMILES [*]C(=O)OC1CCC2(C)C(CCC3C4CCC([*])C4(C)CCC32)C1
EC numbers: 2.3.1.73 (diacylglycerol--sterol O-acyltransferase)

The same reaction in each source database:
- ModelSEED rxn42604: DIACYLGLYCEROL + Sterols = Steryl-Esters + 1-Acyl-sn-glycerols
